# inositol 1,4,5-triphosphate receptor type 1
KEGG ortholog K04958
Symbol: ITPR1

## Pathways
  Calcium signaling pathway (map04020)
  cGMP-PKG signaling pathway (map04022)
  Phosphatidylinositol signaling system (map04070)
  Oocyte meiosis (map04114)
  Autophagy - animal (map04140)
  Apoptosis (map04210)
  Cellular senescence (map04218)
  Vascular smooth muscle contraction (map04270)
  Apelin signaling pathway (map04371)
  Osteoclast differentiation (map04380)
  Gap junction (map04540)
  Platelet activation (map04611)
  NOD-like receptor signaling pathway (map04621)
  C-type lectin receptor signaling pathway (map04625)
  Circadian entrainment (map04713)
  Long-term potentiation (map04720)
  Retrograde endocannabinoid signaling (map04723)
  Glutamatergic synapse (map04724)
  Cholinergic synapse (map04725)
  Serotonergic synapse (map04726)
  Dopaminergic synapse (map04728)
  Long-term depression (map04730)
  Phototransduction - fly (map04745)
  Inflammatory mediator regulation of TRP channels (map04750)
  GnRH signaling pathway (map04912)
  Estrogen signaling pathway (map04915)
  Thyroid hormone synthesis (map04918)
  Oxytocin signaling pathway (map04921)
  Glucagon signaling pathway (map04922)
  Renin secretion (map04924)
  Aldosterone synthesis and secretion (map04925)
  Cortisol synthesis and secretion (map04927)
  Parathyroid hormone synthesis, secretion and action (map04928)
  GnRH secretion (map04929)
  Cushing syndrome (map04934)
  Growth hormone synthesis, secretion and action (map04935)
  Salivary secretion (map04970)
  Gastric acid secretion (map04971)
  Pancreatic secretion (map04972)
  Alzheimer disease (map05010)
  Parkinson disease (map05012)
  Huntington disease (map05016)
  Spinocerebellar ataxia (map05017)
  Prion disease (map05020)
  Pathways of neurodegeneration - multiple diseases (map05022)
  Shigellosis (map05131)
  Human cytomegalovirus infection (map05163)
  Kaposi sarcoma-associated herpesvirus infection (map05167)
  Human immunodeficiency virus 1 infection (map05170)
  Proteoglycans in cancer (map05205)
  Lipid and atherosclerosis (map05417)

## Diseases
  Spinocerebellar ataxia (SCA) (H00063)
  Gillespie syndrome (H02860)

## Functional classification
  KEGG Orthology (KO) > Brite Hierarchies > Protein families: metabolism > Protein phosphatases and associated proteins
  KEGG Orthology (KO) > Brite Hierarchies > Protein families: signaling and cellular processes > Ion channels
  Protein phosphatases and associated proteins > Protein serine/threonine phosphatases > Phosphoprotein phosphatases (PPPs) > Protein phosphatase-1 > PP1-interacting proteins (PIPs)
  Ion channels > Ligand-gated channels > IP3 receptor

## Genes in model organisms
  Homo sapiens (human): ITPR1
  Mus musculus (house mouse): Itpr1
  Drosophila melanogaster (fruit fly): Itpr
  Caenorhabditis elegans (nematode): itr-1
  Rattus norvegicus (rat): Itpr1
  Danio rerio (zebrafish): itpr1b, itpr1a

## Cross-references
  GO: 0005220
  TC: 1.A.3.2

## References
  Furuichi T et al. Primary structure and functional expression of the inositol 1,4,5-trisphosphate-binding protein P400. Nature 342:32-8 (1989) PMID:2554142
